EC 3.2.1.176: cellulose 1,4-beta-cellobiosidase (reducing end) (BRENDA) (part 2 of 6)

Fagerstroem, A.; Nilsson, M.; Berg, U.; Isaksson, R. pH dependency of ligand binding to cellobiohydrolase 1 (Cel7A). Affinity, selectivity and inhibition for designed propranolol analogues (2007), J. Chromatogr. A, 1138, 276-283.
Organisms: Trichoderma reesei
Substrates and products: 4-nitrophenyl beta-lactoside + H2O -> 4-nitrophenol + beta-lactose
Inhibitors (-): (R)-2-[2-hydroxy-3-(phenanthren-9-yloxy)propylamino]-propane-1,3-diol; (S)-1-isopropylamino-3-(phenanthren-9-yloxy)-propan-2-ol; (S)-2-[2-hydroxy-3-(naphthalen-1-yloxy)-propylamino]-propane-1,3-diol; (S)-2-[2-hydroxy-3-(phenanthren-9-yloxy)propylamino]-propane-1,3-diol; (S)-propranolol; cellobiose
pH optimum: 4-5
pI: 3.9 (isoelectric focusing)
Names used: Cel7A; cellobiohydrolase 1; Celluclast (commercial preparation)

Edwards, I.P.; Upchurch, R.A.; Zak, D.R. Isolation of fungal cellobiohydrolase I genes from sporocarps and forest soils by PCR (2008), Appl. Environ. Microbiol., 74, 3481-3489.
Organisms: Xylaria polymorpha
Source tissue: sporocarp
Application: ability to amplify a key fungal cellobiohydrolase I gene involved in plant litter decomposition has the potential to unlock the identity and dynamics of the cellulolytic fungal community in situ
Names used: cellobiohydrolase I

Voutilainen, S.P.; Boer, H.; Alapuranen, M.; Jaenis, J.; Vehmaanperae, J.; Koivula, A. Improving the thermostability and activity of Melanocarpus albomyces cellobiohydrolase Cel7B (2009), Appl. Microbiol. Biotechnol., 83, 261-272.
Organisms: Melanocarpus albomyces
Substrates and products: 2-chloro-4-nitrophenyl-beta-D-lactoside + H2O -> 2-chloro-4-nitrophenol + D-lactose; 4-methylumbelliferyl-beta-D-lactoside + H2O -> 4-methylumbelliferol + D-lactose; avicel + H2O -> ?
Inhibitors (-): cellobiose
Ki: 0.0055 mM for cellobiose (Cel7B mutant G4C/M70C expressed in Saccharomyces cerevisiae, at 22°C, pH 6.0); 0.006 mM for cellobiose (Cel7B wild-type expressed in Trichoderma reesei, at 22°C, pH 6.0); 0.0063 mM for cellobiose (Cel7B wild-type expressed in Saccharomyces cerevisiae, at 22°C, pH 6.0); 0.0066 mM for cellobiose (Cel7B mutant S290T expressed in Saccharomyces cerevisiae, at 22°C, pH 6.0); 0.019 mM for cellobiose (Cel7B mutant S290T/G4C/M70C expressed in Saccharomyces cerevisiae, at 22°C, pH 6.0)
KM: 0.23 mM for 4-methylumbelliferyl-beta-D-lactoside (Cel7B wild-type expressed in Trichoderma reesei, at 22°C, pH 6.0); 0.28 mM for 4-methylumbelliferyl-beta-D-lactoside (Cel7B mutant S290T expressed in Saccharomyces cerevisiae, at 22°C, pH 6.0); 0.28 mM for 4-methylumbelliferyl-beta-D-lactoside (Cel7B wild-type expressed in Saccharomyces cerevisiae, at 22°C, pH 6.0); 0.3 mM for 4-methylumbelliferyl-beta-D-lactoside (Cel7B mutant G4C/M70C expressed in Saccharomyces cerevisiae, at 22°C, pH 6.0); 0.3 mM for 4-methylumbelliferyl-beta-D-lactoside (Cel7B mutant S290T/G4C/M70C expressed in Saccharomyces cerevisiae, at 22°C, pH 6.0); 0.62 mM for 2-chloro-4-nitrophenyl-beta-D-lactoside (Cel7B wild-type expressed in Trichoderma reesei, at 22°C, pH 6.0); 0.75 mM for 2-chloro-4-nitrophenyl-beta-D-lactoside (Cel7B mutant S290T/G4C/M70C expressed in Saccharomyces cerevisiae, at 22°C, pH 6.0); 0.8 mM for 2-chloro-4-nitrophenyl-beta-D-lactoside (Cel7B wild-type expressed in Saccharomyces cerevisiae, at 22°C, pH 6.0); 1 mM for 2-chloro-4-nitrophenyl-beta-D-lactoside (Cel7B mutant G4C/M70C expressed in Saccharomyces cerevisiae, at 22°C, pH 6.0); 1.16 mM for 2-chloro-4-nitrophenyl-beta-D-lactoside (Cel7B mutant S290T expressed in Saccharomyces cerevisiae, at 22°C, pH 6.0)
kcat: 0.0153 s-1 for 2-chloro-4-nitrophenyl-beta-D-lactoside (Cel7B wild-type expressed in Saccharomyces cerevisiae, at 22°C, pH 6.0); 0.0165 s-1 for 2-chloro-4-nitrophenyl-beta-D-lactoside (Cel7B mutant S290T/G4C/M70C expressed in Saccharomyces cerevisiae, at 22°C, pH 6.0); 0.0167 s-1 for 2-chloro-4-nitrophenyl-beta-D-lactoside (Cel7B wild-type expressed in Trichoderma reesei, at 22°C, pH 6.0); 0.01817 s-1 for 2-chloro-4-nitrophenyl-beta-D-lactoside (Cel7B mutant G4C/M70C expressed in Saccharomyces cerevisiae, at 22°C, pH 6.0); 0.0205 s-1 for 2-chloro-4-nitrophenyl-beta-D-lactoside (Cel7B mutant S290T expressed in Saccharomyces cerevisiae, at 22°C, pH 6.0); 0.083 s-1 for 4-methylumbelliferyl-beta-D-lactoside (Cel7B mutant G4C/M70C expressed in Saccharomyces cerevisiae, at 22°C, pH 6.0); 0.1067 s-1 for 4-methylumbelliferyl-beta-D-lactoside (Cel7B wild-type expressed in Saccharomyces cerevisiae, at 22°C, pH 6.0); 0.1083 s-1 for 4-methylumbelliferyl-beta-D-lactoside (Cel7B mutant S290T expressed in Saccharomyces cerevisiae, at 22°C, pH 6.0); 0.12 s-1 for 4-methylumbelliferyl-beta-D-lactoside (Cel7B mutant S290T/G4C/M70C expressed in Saccharomyces cerevisiae, at 22°C, pH 6.0); 0.143 s-1 for 4-methylumbelliferyl-beta-D-lactoside (Cel7B wild-type expressed in Trichoderma reesei, at 22°C, pH 6.0)
Variants: G4C/M70C (disulfide bridge mutation located near the N-terminus, close to the entrance of the active site tunnel of Cel7B, which leads to improved thermostability. The unfolding temperature is increased by 2.5°C compared to that of the wild-type. The mutant has increased activity towards microcrystalline cellulose (avicel) at 75°C); G4C/M70C/S290T (thermostability-increasing mutation together with disulfide bridge mutation, the unfolding temperature is increased by 4°C compared to that of the wild-type, additive effect on thermostability. The mutant has increased activity towards microcrystalline cellulose (avicel) at 75°C); S290T (can hydrolyse crystalline cellulose at 70°C 2fold more effectively than the wild-type, the unfolding temperature is increased by 1.5°C compared to that of the wild-type)
Subunits: x * 50000, SDS-PAGE
Molecular weight: 50000 Da (x * 50000, SDS-PAGE)
Thermal stability: the Trichoderma reesei produced fusion protein Cel7B-CBM has 2.5°C improved unfolding temperature when compared to the Trichoderma reesei produced catalytic module (Cel7B wild-type)
Cloning: wild-type and mutants expressed in Saccharomyces cerevisiae strain INVSc1. Cel7B wild-type and a two-module version containing as a C-terminal fusion the linker and cellulose-binding module (CBM) of Trichoderma reesei Cel7A expressed in Trichoderma reesei strain A36
Purification: wild-type and mutants purified with one-step purification using gel filtration
Names used: Cel7B; cellobiohydrolase

Voutilainen, S.P.; Puranen, T.; Siika-Aho, M.; Lappalainen, A.; Alapuranen, M.; Kallio, J.; Hooman, S.; Viikari, L.; Vehmaanperae, J.; Koivula, A. Cloning, expression, and characterization of novel thermostable family 7 cellobiohydrolases (2008), Biotechnol. Bioeng., 101, 515-528.
Organisms: Acremonium thermophilum, Acremonium thermophilum ALKO4245, Thermoascus aurantiacus, Thermoascus aurantiacus ALKO4242, Thermochaetoides thermophila, Thermochaetoides thermophila ALKO4265, Trichoderma reesei
Protein: cel7A (A7WNT9), VTK73DRAFT_3569 (A7WNU0) [Acremonium thermophilum, Acremonium thermophilum ALKO4245]; cel7A (A7WNU2) [Thermoascus aurantiacus, Thermoascus aurantiacus ALKO4242]; cel7A (A7WNU1) [Thermochaetoides thermophila, Thermochaetoides thermophila ALKO4265]
Substrates and products: 2-chloro-4-nitrophenyl-beta-D-lactoside -> 2-chloro-4-nitrophenol + beta-D-lactose [Trichoderma reesei, Acremonium thermophilum, Thermoascus aurantiacus, Thermochaetoides thermophila, Acremonium thermophilum ALKO4245, Thermochaetoides thermophila ALKO4265, Thermoascus aurantiacus ALKO4242]; 4-methylumbelliferyl-beta-D-lactoside + H2O -> 4-methylumbelliferol + beta-D-lactose [Trichoderma reesei, Acremonium thermophilum, Thermoascus aurantiacus, Thermochaetoides thermophila, Acremonium thermophilum ALKO4245, Thermochaetoides thermophila ALKO4265, Thermoascus aurantiacus ALKO4242]; avicel + H2O -> cellobiose + D-glucose + cellotriose [Thermoascus aurantiacus, Thermoascus aurantiacus ALKO4242]; avicel + H2O -> cellobiose + D-glucose + cellotriose (absorption to avicel at 4°C is 84%) [Thermochaetoides thermophila, Thermochaetoides thermophila ALKO4265]; avicel + H2O -> cellobiose + D-glucose + cellotriose (absorption to avicel at 4°C is 87.5%) [Acremonium thermophilum, Acremonium thermophilum ALKO4245]; avicel + H2O -> cellobiose + D-glucose + cellotriose (absorption to avicel at 4°C is 95.5%) [Trichoderma reesei]; no activity with 4-methylumbelliferyl-beta-D-lactoside [Acremonium thermophilum, Acremonium thermophilum ALKO4245]; phosphoric acid swollen cellulose + H2O -> cellobiose + D-glucose + cellotriose [Trichoderma reesei, Acremonium thermophilum, Thermoascus aurantiacus, Thermochaetoides thermophila, Acremonium thermophilum ALKO4245, Thermochaetoides thermophila ALKO4265, Thermoascus aurantiacus ALKO4242]
Inhibitors (-): cellobiose (competitive inhibition) [Acremonium thermophilum, Thermochaetoides thermophila, Trichoderma reesei]; cellobiose (weakly inhibits, competitive inhibition) [Thermoascus aurantiacus]
Ki: 0.019 mM for cellobiose [Trichoderma reesei]; 0.039 mM for cellobiose [Thermochaetoides thermophila]; 0.107 mM for cellobiose [Thermoascus aurantiacus]; 0.141 mM for cellobiose [Acremonium thermophilum]
KM: 0.22 mM for 4-methylumbelliferyl-beta-D-lactoside (in 50 mM sodium acetate buffer, pH 5.0, at 22°C) [Acremonium thermophilum]; 0.221 mM for 4-methylumbelliferyl-beta-D-lactoside (in 50 mM sodium acetate buffer, pH 5.0, at 22°C) [Thermochaetoides thermophila]; 0.268 mM for 4-methylumbelliferyl-beta-D-lactoside (in 50 mM sodium acetate buffer, pH 5.0, at 22°C) [Thermoascus aurantiacus]; 0.287 mM for 4-methylumbelliferyl-beta-D-lactoside (in 50 mM sodium acetate buffer, pH 5.0, at 22°C) [Trichoderma reesei]; 0.52 mM for 2-chloro-4-nitrophenyl-beta-D-lactoside (in 50 mM sodium phosphate buffer, pH 5.7, at 22°C) [Trichoderma reesei]; 0.99 mM for 2-chloro-4-nitrophenyl-beta-D-lactoside (in 50 mM sodium phosphate buffer, pH 5.7, at 22°C) [Thermoascus aurantiacus]; 2 mM for 2-chloro-4-nitrophenyl-beta-D-lactoside (in 50 mM sodium phosphate buffer, pH 5.7, at 22°C) [Thermochaetoides thermophila]; 2.1 mM for 2-chloro-4-nitrophenyl-beta-D-lactoside (in 50 mM sodium phosphate buffer, pH 5.7, at 22°C) [Acremonium thermophilum]
kcat: 0.0283 s-1 for 2-chloro-4-nitrophenyl-beta-D-lactoside (in 50 mM sodium phosphate buffer, pH 5.7, at 22°C) [Thermoascus aurantiacus]; 0.043 s-1 for 2-chloro-4-nitrophenyl-beta-D-lactoside (in 50 mM sodium phosphate buffer, pH 5.7, at 22°C) [Trichoderma reesei]; 0.0467 s-1 for 2-chloro-4-nitrophenyl-beta-D-lactoside (in 50 mM sodium phosphate buffer, pH 5.7, at 22°C) [Acremonium thermophilum]; 0.1883 s-1 for 4-methylumbelliferyl-beta-D-lactoside (in 50 mM sodium acetate buffer, pH 5.0, at 22°C) [Acremonium thermophilum]; 0.3167 s-1 for 2-chloro-4-nitrophenyl-beta-D-lactoside (in 50 mM sodium phosphate buffer, pH 5.7, at 22°C) [Thermochaetoides thermophila]; 0.325 s-1 for 4-methylumbelliferyl-beta-D-lactoside (in 50 mM sodium acetate buffer, pH 5.0, at 22°C) [Thermoascus aurantiacus]; 0.4783 s-1 for 4-methylumbelliferyl-beta-D-lactoside (in 50 mM sodium acetate buffer, pH 5.0, at 22°C) [Trichoderma reesei]; 1.15 s-1 for 4-methylumbelliferyl-beta-D-lactoside (in 50 mM sodium acetate buffer, pH 5.0, at 22°C) [Thermochaetoides thermophila]
Molecular weight: 46900 Da (sequence analysis) [Thermoascus aurantiacus]; 47100 Da (sequence analysis) [Acremonium thermophilum]; 53700 Da (sequence analysis) [Acremonium thermophilum]; 54600 Da (sequence analysis) [Thermochaetoides thermophila]
pH optimum: 4 [Trichoderma reesei, Thermochaetoides thermophila]; 5 [Acremonium thermophilum, Thermoascus aurantiacus]
Temperature optimum: 60 °C [Trichoderma reesei, Acremonium thermophilum]; 65 °C [Thermoascus aurantiacus, Thermochaetoides thermophila]
pI: 4.44 [Thermoascus aurantiacus]; 4.67 [Acremonium thermophilum]; 4.83 [Acremonium thermophilum]; 5.05 [Thermochaetoides thermophila]
Cloning: wild-type Cel7A expressed in Trichoderma reesei [Trichoderma reesei, Acremonium thermophilum, Thermochaetoides thermophila]; wild-type Cel7A, Cel7A genetically linked to the linker and carbohydrate-binding module of Trichoderma reesei Cel7A or to the linker and carbohydrate-binding module of Chaetomium thermophilum Cel7A expressed in Trichoderma reesei [Thermoascus aurantiacus]; wild-type Cel7B expressed in Trichoderma reesei [Acremonium thermophilum]
Purification: on affinity column and by gel filtration [Trichoderma reesei, Acremonium thermophilum, Thermoascus aurantiacus, Thermochaetoides thermophila]
Names used: Cel7A [Trichoderma reesei, Acremonium thermophilum, Thermoascus aurantiacus, Thermochaetoides thermophila]; Cel7B [Acremonium thermophilum]; cellobiohydrolase [Trichoderma reesei, Acremonium thermophilum, Thermoascus aurantiacus, Thermochaetoides thermophila]

Parkkinen, T.; Koivula, A.; Vehmaanperae, J.; Rouvinen, J. Crystal structures of Melanocarpus albomyces cellobiohydrolase Cel7B in complex with cello-oligomers show high flexibility in the substrate binding (2008), Protein Sci., 17, 1383-1394.
Organisms: Melanocarpus albomyces
Protein: cel7B (Q8J0K6)
Substrates and products: cellobiose + H2O -> ?; cellotetraose + H2O -> ?; inability of Cel7B to hydrolyze cellotriose
Crystal structure: Cel7B free and in complex with cellobiose, cellotriose, and cellotetraose, at high resolution (1.6-2.1 A). Cel7B crystals are pseudo-merohedrally twinned and belong to space group P21, with unit cell dimensions of a=50.9 A, b=94.5 A, c=189.8 A, beta=90.0°. The loops extending from the core beta-sandwich structure form a long tunnel composed of multiple subsites for the binding of the glycosyl units of a cellulose chain
Names used: Cel7B; cellobiohydrolase

Wu, B.; Wang, L.; Gao, P. Structural changes of cellobiohydrolase I (1,4-beta-D-glucan-cellobiohydrolase I, CBHI) and PNPC (p-nitrophenyl-beta-D-cellobioside) during the binding process (2008), Sci. China C Life Sci., 51, 459-469.
Organisms: Trichoderma pseudokoningii, Trichoderma pseudokoningii S-38
Substrates and products: 4-nitrophenyl beta-D-cellobioside + H2O -> 4-nitrophenol + beta-D-cellobiose (binding of 4-nitrophenyl beta-D-cellobioside to CBHI is an irreversible process, in which heat is released, but where there is no reversible equilibrium between 4-nitrophenyl beta-D-cellobioside-CBHI and CBHI and 4-nitrophenyl beta-D-cellobioside. The energy, which powers the configurational change of 4-nitrophenyl beta-D-cellobioside as it is converted, is generated from cyclic changes in the conformation of CBHI during the binding/de-sorption process) [Trichoderma pseudokoningii, Trichoderma pseudokoningii S-38]
Molecular weight: 66000 Da [Trichoderma pseudokoningii]
Names used: 1,4-beta-D-glucan-cellobiohydrolase I [Trichoderma pseudokoningii]; CBHI [Trichoderma pseudokoningii]; cellobiohydrolase I [Trichoderma pseudokoningii]

Zhong, L.; Matthews, J.F.; Hansen, P.I.; Crowley, M.F.; Cleary, J.M.; Walker, R.C.; Nimlos, M.R.; Brooks, C.L.; Adney, W.S.; Himmel, M.E.; Brady, J.W. Computational simulations of the Trichoderma reesei cellobiohydrolase I acting on microcrystalline cellulose Ibeta: the enzyme-substrate complex (2009), Carbohydr. Res., 344, 1984-1992.
Organisms: Trichoderma reesei
Substrates and products: microcrystalline cellulose Ibeta + H2O -> ? (enzyme-substrate complex, computational simulations and molecular dynamics, modelling of the enzyme interacting with a model segment of a cellulose microfibril, detailed overview)
Names used: CBH I; cellobiohydrolase I

Wang, W.K.; Kruus, K.; Wu, J.H. Cloning and expression of the Clostridium thermocellum celS gene in Escherichia coli (1994), Appl. Microbiol. Biotechnol., 42, 346-352.
Organisms: Acetivibrio thermocellus, Acetivibrio thermocellus ATCC 27405
Protein: celS (A3DH67) [Acetivibrio thermocellus, Acetivibrio thermocellus ATCC 27405]
Cloning: expression in Escherichia coli [Acetivibrio thermocellus]
Purification: partial [Acetivibrio thermocellus]
Names used: celS [Acetivibrio thermocellus]

Barr, B.K.; Hsieh, Y.L.; Ganem, B.; Wilson, D.B Identification of two functionally different classes of exocellulases (1996), Biochemistry, 35, 586-592.
Organisms: Thermobifida fusca, Trichoderma reesei
Substrates and products: cellopentaose + H2O -> cellotriose + cellobiose (cellobiose is preferentially released from the reducing end by CBH I (72%), cellopentaose is labeled at the reducing end with (18)O, the products are analyzed by ionspray mass spectrometry. This value is approximate since IS-MS is unable to detect glucose under the conditions used. As a result, this value is based only on the amount of (18)O present in CTet (20% of that present in the unreacted starting material)) [Trichoderma reesei]; cellopentaose + H2O -> cellotriose + cellobiose (cellobiose is released from the reducing end by exocellulase E4 (89%), cellopentaose is labeled at the reducing end with (18)O, the products are analyzed by ionspray mass spectrometry. This value is approximate since IS-MS is unable to detect glucose under the conditions used. As a result, this value is based only on the amount of (18)O present in CTet (20% of that present in the unreacted starting material)) [Thermobifida fusca]
Names used: CBH I [Trichoderma reesei]; exocellulase E4 [Thermobifida fusca]; exocellulase E6 [Thermobifida fusca]

Jalak, J.; Vaeljamaee, P. Mechanism of initial rapid rate retardation in cellobiohydrolase catalyzed cellulose hydrolysis (2010), Biotechnol. Bioeng., 106, 871-883.
Organisms: Phanerodontia chrysosporium, Trichoderma reesei
Substrates and products: 4-nitrophenyl beta-D-lactoside + H2O -> ? [Trichoderma reesei, Phanerodontia chrysosporium]; amorphous cellulose + H2O -> cellobiose [Trichoderma reesei, Phanerodontia chrysosporium]; avicel + H2O -> cellobiose [Trichoderma reesei, Phanerodontia chrysosporium]; lignocellulose + H2O -> cellobiose [Trichoderma reesei, Phanerodontia chrysosporium]; microcrystalline cellulose + H2O -> cellobiose [Trichoderma reesei, Phanerodontia chrysosporium]
Inhibitors (-): cellobiose (strong inhibitor for the hydrolysis of 4-nitrophenyl beta-D-lactoside) [Phanerodontia chrysosporium, Trichoderma reesei]; 4-nitrophenyl beta-D-lactoside (0.5 mM) does not influence the hydrolysis of cellulose [Phanerodontia chrysosporium, Trichoderma reesei]
Ki: 0.02 mM for cellobiose (in 50 mM sodium acetate pH 5.0, at 25°C) [Trichoderma reesei]; 0.18 mM for cellobiose (in 50 mM sodium acetate pH 5.0, at 25°C) [Phanerodontia chrysosporium]
Names used: CBH [Trichoderma reesei, Phanerodontia chrysosporium]; Cel7A (formerly CBH I) [Trichoderma reesei]; Cel7D (formerly CBH 58) [Phanerodontia chrysosporium]; cellobiohydrolase [Trichoderma reesei, Phanerodontia chrysosporium]; reducing end acting processive exocellulase [Trichoderma reesei, Phanerodontia chrysosporium]

Abdeljabbar, D.M.; Song, H.J.; Link, A.J. Trichoderma reesei cellobiohydrolase II is associated with the outer membrane when overexpressed in Escherichia coli (2012), Biotechnol. Lett., 34, 91-96.
Organisms: Trichoderma reesei
Localisation: membrane (outer membrane)
Cloning: expressed in Escherichia coli strains BL21, Origami, and Origami B
Names used: CBH2; cellobiohydrolase II

Bhiri, F.; Gargouri, A.; Ali, M.; Belghith, H.; Blibech, M.; Ellouz Chaabouni, S. Molecular cloning, gene expression analysis and structural modelling of the cellobiohydrolase I from Penicillium occitanis (2010), Enzyme Microb. Technol., 46, 74-81.
Organisms: Penicillium sp. 'occitanis', Penicillium sp. 'occitanis' CL100
Protein: Q68HC2 [Penicillium sp. 'occitanis', Penicillium sp. 'occitanis' CL100]
Natural substrates and products: cellulose + H2O -> cellobiose + ? [Penicillium sp. 'occitanis', Penicillium sp. 'occitanis' CL100]
Inhibitors (-): cellobiose [Penicillium sp. 'occitanis']
Post-translational modification: glycoprotein [Penicillium sp. 'occitanis']
Subunits: x * 52500, calculated from amino acid sequence [Penicillium sp. 'occitanis']
Molecular weight: 52500 Da (x * 52500, calculated from amino acid sequence) [Penicillium sp. 'occitanis']
Names used: CBHI [Penicillium sp. 'occitanis']; cellobiohydrolase I [Penicillium sp. 'occitanis']; exo-beta-1,4-glucanase [Penicillium sp. 'occitanis']

Wang, W.K.; Kruus, K.; Wu, J.H. Cloning and DNA sequence of the gene coding for Clostridium thermocellum cellulase Ss (CelS), a major cellulosome component (1993), J. Bacteriol., 175, 1293-1302.
Organisms: Acetivibrio thermocellus
Protein: celS (A3DH67)
Substrates and products: cellulose + H2O -> ?
Localisation: extracellular
Subunits: x * 80670, calculated from sequence
Molecular weight: 80670 Da (x * 80670, calculated from sequence)
Names used: Cellulase SS; celS

Dror, T.W.; Morag, E.; Rolider, A.; Bayer, E.A.; Lamed, R.; Shoham, Y. Regulation of the cellulosomal CelS (cel48A) gene of Clostridium thermocellum is growth rate dependent (2003), J. Bacteriol., 185, 3042-3048.
Organisms: Acetivibrio thermocellus
Substrates and products: cellulose + H2O -> ?
Expression: down-regulated (celS appears to be regulated at the transcriptional level, and its expression is modulated by growth rate both under conditions of cellobiose and nitrogen limitation. The amount of celS mRNA transcripts per cell is about 180 for cells grown under carbon limitation at growth rates of 0.04 to 0.21 per h and 80 and 30 transcripts per cell for batch cultures at growth rates of 0.23 and 0.35 per hour, respectively. Under nitrogen limitation, the corresponding levels were 110, 40, and 30 transcripts/cell for growth rates of 0.07, 0.11, and 0.14 per hour, respectively. Two major transcriptional start sites are detected at positions 140 and 145 bp, upstream of the translational start site of the celS gene. The relative activity of the two promoters remains constant under the conditions studied and is in agreement with the results of the RNase protection assay, in which the observed transcriptional activity is inversely proportional to the growth rate); up-regulated (celS appears to be regulated at the transcriptional level, and its expression is modulated by growth rate both under conditions of cellobiose and nitrogen limitation. The amount of celS mRNA transcripts per cell is about 180 for cells grown under carbon limitation at growth rates of 0.04 to 0.21 per h and 80 and 30 transcripts per cell for batch cultures at growth rates of 0.23 and 0.35 per hour, respectively. Under nitrogen limitation, the corresponding levels were 110, 40, and 30 transcripts/cell for growth rates of 0.07, 0.11, and 0.14 per hour, respectively. Two major transcriptional start sites are detected at positions 140 and 145 bp, upstream of the translational start site of the celS gene. The relative activity of the two promoters remains constant under the conditions studied and is in agreement with the results of the RNase protection assay, in which the observed transcriptional activity is inversely proportional to the growth rate)
Localisation: extracellular (the amount of CelS in the supernatant fluids of cellobiose-grown cultures is lower than that of cellulose-grown cultures)
pH optimum: 5 (assay at)
Temperature optimum: 60 °C (assay at)
Names used: Cel48A; celS

Liu, Y.S.; Baker, J.O.; Zeng, Y.; Himmel, M.E.; Haas, T.; Ding, S.Y. Cellobiohydrolase hydrolyzes crystalline cellulose on hydrophobic faces (2011), J. Biol. Chem., 286, 11195-11201.
Organisms: Trichoderma reesei
Substrates and products: crystalline cellulose + H2O -> ? (the enzyme hydrolyzes only the hydrophobic faces of cellulose)
Names used: CBH I; cellobiohydrolase I; exocellulase

Kurasin, M.; Vaeljamaee, P. Processivity of cellobiohydrolases is limited by the substrate (2011), J. Biol. Chem., 286, 169-177.
Organisms: Phanerodontia chrysosporium, Phanerodontia chrysosporium K3, Trichoderma reesei
Natural substrates and products: 2,6-diaminopyridine-cellulose + H2O -> ? [Trichoderma reesei, Phanerodontia chrysosporium, Phanerodontia chrysosporium K3]; amorphous cellulose + H2O -> ? [Trichoderma reesei, Phanerodontia chrysosporium, Phanerodontia chrysosporium K3]; bacterial cellulose + H2O -> ? (from Acetobacter xylinum strain ATCC53582) [Phanerodontia chrysosporium, Phanerodontia chrysosporium K3]; bacterial cellulose + H2O -> ? (from cetobacter xylinum strain ATCC53582) [Trichoderma reesei]; the enzyme employs reducing-end exo- and endo-mode initiation in parallel [Trichoderma reesei, Phanerodontia chrysosporium, Phanerodontia chrysosporium K3]; reduced cellulose + H2O -> ? [Trichoderma reesei, Phanerodontia chrysosporium, Phanerodontia chrysosporium K3]
kcat: 1.8 s-1 for amorphous cellulose (in 50 mM sodium acetate, pH 5.0, at 30°C) [Trichoderma reesei]; 2 s-1 for amorphous cellulose (in 50 mM sodium acetate, pH 5.0, at 30°C) [Phanerodontia chrysosporium]; 2.6 s-1 for bacterial cellulose (in 50 mM sodium acetate, pH 5.0, at 30°C) [Phanerodontia chrysosporium]; 2.8 s-1 for bacterial cellulose (in 50 mM sodium acetate, pH 5.0, at 30°C) [Trichoderma reesei]
Names used: CBH [Trichoderma reesei, Phanerodontia chrysosporium]; Cel7A (formerly CBH I) [Trichoderma reesei]; Cel7D (formerly CBH 58) [Phanerodontia chrysosporium]; cellobiohydrolase [Trichoderma reesei, Phanerodontia chrysosporium]; reducing end-acting CBH [Trichoderma reesei, Phanerodontia chrysosporium]

Yan, S.; Li, T.; Yao, L. Mutational effects on the catalytic mechanism of cellobiohydrolase I from Trichoderma reesei (2011), J. Phys. Chem. B, 115, 4982-4989.
Organisms: Trichoderma reesei
Protein: cbh1 (P62694)
Natural substrates and products: cellulose + H2O -> alpha-cellobiose + beta-cellobiose (the enzyme hydrolyzes the beta-1,4 linkages of a cellulose chain from its reducing end via a retaining mechanism liberating the product, which consists of roughly 63% beta-cellobiose and 37% alpha-cellobiose)
Variants: D214N (the mutant shows slightly reduced activity compared to the wild type enzyme); E212Q (the mutant loses most of its hydrolysis capability)
Names used: Cel7A; cellobiohydrolase I

Saharay, M.; Guo, H.; Smith, J.C. Catalytic mechanism of cellulose degradation by a cellobiohydrolase, CelS (2010), PLoS One, 5, e1294.
Organisms: Acetivibrio thermocellus
Substrates and products: (cellobiose)n + H2O -> (cellobiose)n-1 + cellobiose (release of cellobiose from the reducing end. The enzyme uses a single displacement mechanism resulting in inversion of the anomeric configuration)
Function: physiological function (CelS is the major enzymatic component of the Clostridium thermocellum cellulosome)
Localisation: extracellular
pH optimum: 5-6 (activity of recombinant CelS on amorphous cellulose)
Names used: celS

Olson, D.G.; Tripathi, S.A.; Giannone, R.J.; Lo, J.; Caiazza, N.C.; Hogsett, D.A.; Hettich, R.L.; Guss, A.M.; Dubrovsky, G.; Lynd, L.R. Deletion of the Cel48S cellulase from Clostridium thermocellum (2010), Proc. Natl. Acad. Sci. USA, 107, 17727-17732.
Organisms: Acetivibrio thermocellus
Function: malfunction (family 48 glycoside hydrolases are not necessary for growth of Clostridium thermocellum on crystalline cellulose. Creation of knockout mutants for Cel48S, the most abundant cellulosome subunit. The cellulose hydrolysis rate of the S mutant strain is 60% lower than the parent strain, with the S mutant strain also exhibiting a 40% reduction in cell yield. Although most cellulolytic bacteria have one family 48 cellulase, Clostridium thermocellum has two, Cel48S and Cel48Y. Cellulose solubilization by a Cel48S and Cel48Y double knockout is essentially the same as that of the Cel48S single knockout. Solubilization of crystalline cellulose by Clostridium thermocellum can proceed to completion without expression of a family 48 cellulase)
Names used: Cel48S cellulase; Cel48Y cellulase; celS

Wilson, D.B. Demonstration of the importance for cellulose hydrolysis of CelS, the most abundant cellulosomal cellulase in Clostridium thermocellum (2010), Proc. Natl. Acad. Sci. USA, 107, 17855-17856.
Organisms: Acetivibrio thermocellus
Substrates and products: cellulose + H2O -> ?
Function: malfunction (CelS knockout strains show reduced growth rate and cell yield on cellulose)
Names used: celS

Heinzelman, P.; Komor, R.; Kanaan, A.; Romero, P.; Yu, X.; Mohler, S.; Snow, C.; Arnold, F. Efficient screening of fungal cellobiohydrolase class I enzymes for thermostabilizing sequence blocks by SCHEMA structure-guided recombination (2010), Protein Eng. Des. Sel., 23, 871-880.
Organisms: Acremonium thermophilum, Rasamsonia emersonii, Thermoascus aurantiacus, Thermochaetoides thermophila, Trichoderma reesei
Natural substrates and products: cellulose + H2O -> ? [Trichoderma reesei, Thermoascus aurantiacus, Thermochaetoides thermophila, Rasamsonia emersonii, Acremonium thermophilum]
Substrates and products: 4-methylumbelliferyl lactoside + H2O -> 4-methylumbelliferone + lactose [Trichoderma reesei, Thermoascus aurantiacus, Thermochaetoides thermophila, Rasamsonia emersonii]
Thermal stability: 65 °C (the enzyme is not active at temperatures higher than 65°C) [Trichoderma reesei, Thermoascus aurantiacus, Thermochaetoides thermophila, Rasamsonia emersonii, Acremonium thermophilum]
Cloning: expressed in Saccharomyces cerevisiae strain YDR483W [Trichoderma reesei, Thermoascus aurantiacus, Thermochaetoides thermophila, Rasamsonia emersonii, Acremonium thermophilum]
Purification: Ni2+ affinity column chromatography [Trichoderma reesei, Thermoascus aurantiacus, Thermochaetoides thermophila, Rasamsonia emersonii, Acremonium thermophilum]
Names used: CBH I [Trichoderma reesei, Thermoascus aurantiacus, Thermochaetoides thermophila, Rasamsonia emersonii, Acremonium thermophilum]; cellobiohydrolase class I [Trichoderma reesei, Thermoascus aurantiacus, Thermochaetoides thermophila, Rasamsonia emersonii, Acremonium thermophilum]

Brunecky, R.; Alahuhta, M.; Bomble, Y.J.; Xu, Q.; Baker, J.O.; Ding, S.Y.; Himmel, M.E.; Lunin, V.V. Structure and function of the Clostridium thermocellum cellobiohydrolase A X1-module repeat: enhancement through stabilization of the CbhA complex (2012), Acta Crystallogr. Sect. D, 68, 292-299.
Organisms: Acetivibrio thermocellus
Protein: Cthe_0413 (A3DCH2)
Function: metabolism (cellulosomal enzyme systems utilize self-assembled scaffolded multimodule enzymes to deconstruct biomass, structure-function relationships governing the action of the large cellulosomal enzyme complex); crystal structures of the two X1 modules from the enzyme CbhA
Crystal structure: purified recombinant enzyme, sitting drop vapor diffusion method, mixing of 0.001 ml each of 80 mg/ml protein, in 20 mM Tris, pH 7.0, with 100 mM NaCl, and 1.9 M sodium malonate, pH 6.0, or with 1.9 M sodium malonate, pH 6.5, 20% v/v ethylene glycol, 50 mM KI. In a second method, 15 mg/ml protein in 20 mM acetic acid buffer, pH 5.0, with 100 mM NaCl is mixed with 0.2 M ammonium iodide, 20% w/v PEG 3350, pH 6.2, X-ray diffraction structure determination and analysis at 1.7 A resolution, single isomorphous replacement with anomalous signal from iodine and molecular-replacement
Cloning: recombinant expression of His6-tagged enzyme in Escherichia coli (BL21)
Purification: recombinant His6-tagged enzyme from Escherichia coli (BL21) by cation exchange and hydrophobic interaction chromatography, followed by another step of cation exchange and anion exchange chromatography and gel filtration
Names used: CbhA; cellobiohydrolase A

Cruys-Bagger, N.; Tatsumi, H.; Ren, G.R.; Borch, K.; Westh, P. Transient kinetics and rate-limiting steps for the processive cellobiohydrolase Cel7A: effects of substrate structure and carbohydrate binding domain (2013), Biochemistry, 52, 8938-8948.
Organisms: Trichoderma reesei
Protein: anamorph: Trichoderma reesei
Substrates and products: 4-nitrophenyl beta-D-glucopyranoside + H2O -> 4-nitrophenol + beta-D-glucose; amorphous cellulose + H2O -> ?; avicel + H2O -> ?; bacterial microcrystalline cellulose + H2O -> ?
kcat: 2.4 s-1 for bacterial microcrystalline cellulose (in 50 mM sodium acetate with 2 mM CaCl2 and pH 5.0 at 25°C); 4.75 s-1 for Avicel (in 50 mM sodium acetate with 2 mM CaCl2 and pH 5.0 at 25°C); 5.1 s-1 for amorphous cellulose (in 50 mM sodium acetate with 2 mM CaCl2 and pH 5.0 at 25°C)
Names used: Cel7A; cellobiohydrolase